Reaction catalysed:
- an N-acyl-L-amino acid + H2O = an L-alpha-amino acid + a carboxylate
- an N-acetyl-L-cysteine-S-conjugate + H2O = an S-substituted L-cysteine + acetate
Rhea reactions: an N-acyl-L-amino acid + H2O = an L-alpha-amino acid + a carboxylate (RHEA:15565); an N-acetyl-L-cysteine-S-conjugate + H2O = an S-substituted L-cysteine + acetate (RHEA:36855)
Cofactors recorded on its proteins: Zn(2+) (13), Co(2+) (2)
Pathways recorded on its proteins:
- Amino-acid metabolism (7)
- Lipid metabolism; fatty acid metabolism (7)
- Energy metabolism; electron transfer (6)
- Energy metabolism (1)

Swiss-Prot proteins (17 in 13 organisms):
- Bos taurus (Bovine): PM20D1 (Q2T9M7)
- Danio rerio (Zebrafish) (Brachydanio rerio): pm20d1.1 (Q32LT9), pm20d1.2 (Q08BB2)
- Dictyostelium discoideum (Social amoeba): acy1 (Q55DP8)
- Gallus gallus (Chicken): PM20D1 (Q5ZL18)
- Geobacillus stearothermophilus (Bacillus stearothermophilus): amaA (P37112)
- Homo sapiens (Human): ACY1 (Q03154), PM20D1 (Q6GTS8)
- Mus musculus (Mouse): Acy1 (Q99JW2), Pm20d1 (Q8C165)
- Parageobacillus thermoglucosidasius (Geobacillus thermoglucosidasius): P37356
- Pongo abelii (Sumatran orangutan) (Pongo pygmaeus abelii): ACY1 (Q5RFB0)
- Rattus norvegicus (Rat): Acy1a (Q6AYS7), Acy1b (Q6PTT0)
- Rhodococcus erythropolis (Arthrobacter picolinophilus): aam (K9NBS6)
- Sus scrofa (Pig): ACY1 (P37111)
- Xenopus tropicalis (Western clawed frog) (Silurana tropicalis): pm20d1 (Q08BT9)

This is EC 3.5.1.14, N-acyl-aliphatic-L-amino acid amidohydrolase.
Other names: acylase I; aminoacylase 1; aminoacylase I; benzamidase; dehydropeptidase II; hippuricase; histozyme; N-acyl-L-amino-acid amidohydrolase
Class: Hydrolases (EC 3.-.-.-) > Acting on carbon-nitrogen bonds, other than peptide bonds (EC 3.5.-.-) > In linear amides (EC 3.5.1.-)
Comments:
- The enzyme is found in animals and is involved in the hydrolysis of N-acylated or N-acetylated amino acids (except L-aspartate).
- It acts on mercapturic acids (S-conjugates of N-acetyl-L-cysteine) and neutral aliphatic N-acyl-alpha-amino acids.
- Some bacterial aminoacylases demonstrate substrate specificity of both EC 3.5.1.14 and EC 3.5.1.114. cf. EC 3.5.1.15 and EC 3.5.1.114.
